Cytochrome b (gene CYTB, UniProt Q4VYT4, BMDBP01521)

Organism: Bos taurus
Type: enzyme
General function: Energy production and conversion

Associated metabolites
Heme